Organism: Homo sapiens

Complexes listed under this subunit:
- [this subunit] x2 [PDB; PDB:4p0j]

Subunit: IL36RN